One subsystem of Ankrah2021 - Genome scale metabolic model of Drosophila gut microbe Lactobacillus brevis (BioModels MODEL2002040005), a genome-scale metabolic model of Levilactobacillus brevis: 1 reaction and 1 gene.

- L-Glutamate + 3-(Imidazol-4-yl)-2-oxopropyl phosphate -> 2-Oxoglutarate + L-Histidinol phosphate in the cytoplasm. Histidinol-phosphate transaminase (EC 2.6.1.9), encoded by LbDm2_0218.

Subsystem: Histidine biosynthesis